Reaction catalysed:
- [eIF5A protein]-L-lysine + spermidine = [eIF5A protein]-deoxyhypusine + propane-1,3-diamine
Rhea reactions: [eIF5A protein]-L-lysine + spermidine = [eIF5A protein]-deoxyhypusine + propane-1,3-diamine (RHEA:33299)
Cofactors recorded on its proteins: NAD(+) (61)
Pathways recorded on its proteins:
- Protein modification; eIF5A hypusination (61)

Swiss-Prot proteins (61 in 58 organisms):
- Aeropyrum pernix (strain ATCC 700893 / DSM 11879 / JCM 9820 / NBRC 100138 / K1): dys (Q9YE72)
- Arabidopsis thaliana (Mouse-ear cress): DHS (Q9FI94)
- Archaeoglobus fulgidus (strain ATCC 49558 / DSM 4304 / JCM 9628 / NBRC 100126 / VC-16): dys1 (O28088), dys2 (O27984)
- Bos taurus (Bovine): DHPS (Q6EWQ6)
- Brassica napus (Rape): DHS (Q6RJS2)
- Caenorhabditis elegans: dhps-1 (Q9XXJ0)
- Candida glabrata (strain ATCC 2001 / BCRC 20586 / JCM 3761 / NBRC 0622 / NRRL Y-65 / CBS 138) (Yeast) (Nakaseomyces glabratus): DYS1 (Q6FRN2)
- Debaryomyces hansenii (strain ATCC 36239 / CBS 767 / BCRC 21394 / JCM 1990 / NBRC 0083 / IGC 2968) (Yeast) (Torulaspora hansenii): DYS1 (Q6BJH5)
- Dianthus caryophyllus (Carnation) (Clove pink): DHS (Q9AXQ8)
- Dictyostelium discoideum (Social amoeba): dhps (Q54MQ7)
- Drosophila melanogaster (Fruit fly): CG8005 (Q9VSF4)
- Encephalitozoon cuniculi (strain GB-M1) (Microsporidian parasite): DYS1 (Q8SQN2)
- Eremothecium gossypii (strain ATCC 10895 / CBS 109.51 / FGSC 9923 / NRRL Y-1056) (Yeast) (Ashbya gossypii): DYS1 (Q75EW4)
- Halobacterium salinarum (strain ATCC 29341 / DSM 671 / R1): dys (B0R5L2)
- Halobacterium salinarum (strain ATCC 700922 / JCM 11081 / NRC-1) (Halobacterium halobium): dys (Q9HPX2)
- Homo sapiens (Human): DHPS (P49366)
- Ignicoccus hospitalis (strain KIN4/I / DSM 18386 / JCM 14125): dys (A8AA61)
- Kluyveromyces lactis (strain ATCC 8585 / CBS 2359 / DSM 70799 / NBRC 1267 / NRRL Y-1140 / WM37) (Yeast) (Candida sphaerica): DYS1 (Q6CNG7)
- Leishmania donovani: B5APK2
- Metallosphaera sedula (strain ATCC 51363 / DSM 5348 / JCM 9185 / NBRC 15509 / TH2): dys (A4YHK6)
- Methanocaldococcus jannaschii (strain ATCC 43067 / DSM 2661 / JAL-1 / JCM 10045 / NBRC 100440) (Methanococcus jannaschii): dys (Q58224)
- Methanococcus vannielii (strain ATCC 35089 / DSM 1224 / JCM 13029 / OCM 148 / SB): dys (A6URC0)
- Methanopyrus kandleri (strain AV19 / DSM 6324 / JCM 9639 / NBRC 100938): dys (Q8TXD7)
- Methanosarcina acetivorans (strain ATCC 35395 / DSM 2834 / JCM 12185 / C2A): dys1 (Q8TS38), dys2 (Q8TLM3)
- Methanosarcina mazei (strain ATCC BAA-159 / DSM 3647 / Goe1 / Go1 / JCM 11833 / OCM 88) (Methanosarcina frisia): dys1 (Q8PV89), dys2 (Q8Q051)
- Methanosarcina thermophila: dys (Q977X6)
- Methanothermobacter thermautotrophicus (strain ATCC 29096 / DSM 1053 / JCM 10044 / NBRC 100330 / Delta H) (Methanobacterium thermoautotrophicum): dys (O26230)
- Mus musculus (Mouse): Dhps (Q3TXU5)
- Musa acuminata (Banana) (Musa cavendishii): DHS (Q9AXQ9)
- Neurospora crassa (strain ATCC 24698 / 74-OR23-1A / CBS 708.71 / DSM 1257 / FGSC 987): dys-1 (P49365)
- Nicotiana tabacum (Common tobacco): DHS1 (Q9SC80)
- Picrophilus torridus (strain ATCC 700027 / DSM 9790 / JCM 10055 / NBRC 100828 / KAW 2/3): dys (Q6KZL5)
- Pyrobaculum aerophilum (strain ATCC 51768 / DSM 7523 / JCM 9630 / CIP 104966 / NBRC 100827 / IM2): dys (Q8ZT09)
- Pyrobaculum calidifontis (strain DSM 21063 / JCM 11548 / VA1): dys (A3MVC9)
- Pyrococcus abyssi (strain GE5 / Orsay): dys (Q9V0N5)
- Pyrococcus furiosus (strain ATCC 43587 / DSM 3638 / JCM 8422 / Vc1): dys (Q8U407)
- Pyrococcus horikoshii (strain ATCC 700860 / DSM 12428 / JCM 9974 / NBRC 100139 / OT-3): dys (O50105)
- Rattus norvegicus (Rat): Dhps (Q6AY53)
- Saccharolobus islandicus (strain L.S.2.15 / Lassen #1) (Sulfolobus islandicus): dys (C3MPN8)
- Saccharolobus islandicus (strain M.14.25 / Kamchatka #1) (Sulfolobus islandicus): dys (C3MYN2)
- Saccharolobus islandicus (strain M.16.27) (Sulfolobus islandicus): dys (C3N5B4)
- Saccharolobus islandicus (strain M.16.4 / Kamchatka #3) (Sulfolobus islandicus): dys (C4KGY0)
- Saccharolobus islandicus (strain Y.G.57.14 / Yellowstone #1) (Sulfolobus islandicus): dys (C3NDW8)
- Saccharolobus islandicus (strain Y.N.15.51 / Yellowstone #2) (Sulfolobus islandicus): dys (C3NHT5)
- Saccharolobus solfataricus (strain ATCC 35092 / DSM 1617 / JCM 11322 / P2) (Sulfolobus solfataricus): dys (Q97ZF1)
- Saccharomyces cerevisiae (strain ATCC 204508 / S288c) (Baker's yeast): DYS1 (P38791)
- Schizosaccharomyces pombe (strain 972 / ATCC 24843) (Fission yeast): SPBC1271.04c (O94337)
- Senecio vernalis (Spring groundsel): DHS1 (Q9SC14)
- Solanum lycopersicum (Tomato) (Lycopersicon esculentum): DHS (Q9AXR0)
- Sulfolobus acidocaldarius (strain ATCC 33909 / DSM 639 / JCM 8929 / NBRC 15157 / NCIMB 11770): dys (Q4J978)
- Sulfurisphaera tokodaii (strain DSM 16993 / JCM 10545 / NBRC 100140 / 7) (Sulfolobus tokodaii): dys (Q971T3)
- Thermococcus gammatolerans (strain DSM 15229 / JCM 11827 / EJ3): dys (C5A5L0)
- Thermococcus kodakarensis (strain ATCC BAA-918 / JCM 12380 / KOD1) (Pyrococcus kodakaraensis (strain KOD1)): dys (Q5JEY0)
- Thermococcus onnurineus (strain NA1): dys (B6YVB1)
- Thermoplasma acidophilum (strain ATCC 25905 / DSM 1728 / JCM 9062 / NBRC 15155 / AMRC-C165): dys (Q9HL74)
- Thermoplasma volcanium (strain ATCC 51530 / DSM 4299 / JCM 9571 / NBRC 15438 / GSS1): dys (Q97BN6)
- Trypanosoma brucei brucei (strain 927/4 GUTat10.1): DHSc (Q38BX0)
- Yarrowia lipolytica (strain CLIB 122 / E 150) (Yeast) (Candida lipolytica): DYS1 (Q6CG56)

This is EC 2.5.1.46, deoxyhypusine synthase.
Other names: (4-aminobutyl)lysine synthase; [eIF-5A]-deoxyhypusine synthase; spermidine dehydrogenase
Class: Transferases (EC 2.-.-.-) > Transferring alkyl or aryl groups, other than methyl groups (EC 2.5.-.-) > Transferring alkyl or aryl groups, other than methyl groups (EC 2.5.1.-)
Comments:
- The eukaryotic initiation factor eIF5A contains a hypusine residue that is essential for activity.
- Catalyzes the first reaction of hypusine formation from one specific lysine residue of the eIF5A precursor.
- The reaction occurs in four steps: NAD(+)-dependent dehydrogenation of spermidine (1a), formation of an enzyme-imine intermediate by transfer of the 4-aminobutylidene group from dehydrospermidine to the active site lysine residue (1b), transfer of the same 4-aminobutylidene group from the enzyme intermediate to the e1F5A precursor (1c), reduction of the e1F5A-imine intermediate to form a deoxyhypusine residue (1d).
- Hence the overall reaction is transfer of a 4-aminobutyl group.
- For the plant enzyme, homospermidine can substitute for spermidine and putrescine can substitute for the lysine residue of the eIF5A precursor.
- Hypusine is formed from deoxyhypusine by the action of EC 1.14.99.29.
- Formerly EC 1.1.1.249.
